NK-cell activation by HLA-E via KLRD1-KLRC2 receptor complex (Human)
Organism: Homo sapiens
Type: Gene Ontology causal activity model

Activities:
1. receptor ligand activity, enabled by HLA-E [PMID 25631937]
   input: KLRD1 [PMID 18448674]
   occurs in: extracellular region [PMID 17179229]
   part of: natural killer cell tolerance induction [PMID 9486650]
   directly positively regulates (+) step 2 (KLRD1 HLA-A specific activating MHC class I receptor activity) [PMID 25631937]

2. HLA-A specific activating MHC class I receptor activity, enabled by KLRD1 [PMID  34206395]
   occurs in: plasma membrane (part of mature NK T cell) [PMID 9485206]
   part of: natural killer cell mediated immunity [PMID 18448674]
   directly positively regulates (+) step 3 (KLRC2 activating MHC class Ib receptor activity) [PMID 9486650]

3. activating MHC class Ib receptor activity, enabled by KLRC2 [PMID 37264229]
   occurs in: plasma membrane (part of mature NK T cell) [PMID 21825173]
   part of: natural killer cell mediated immunity [PMID 18448674]
   directly positively regulates (+) step 4 (TYROBP protein-macromolecule adaptor activity) [PMID 37264229]

4. protein-macromolecule adaptor activity, enabled by TYROBP [PMID 23459077]
   occurs in: plasma membrane (part of mature NK T cell) [PMID 23459077]
   part of: natural killer cell mediated immunity [PMID 9655483]

Gene products: HLA-E, KLRC2, KLRD1, TYROBP